# Eteplirsen (USAN/INN)
KEGG drug D09900
Also called: Exondys 51 (TN)

Properties
- Formula: C364H569N177O122P30
- Exact mass: 10300.5890
- Mol weight: 10305.75
- Type: Nucleotide Antisense oligonucleotide
- Sequence: [P-deoxy-P-(dimethylamino) ](2',3'-dideoxy-2',3'-imino-2',3'-seco) (2'a→5') (C-m5U- C-C-A-A-C-A-m5U-C-A-A-G-G-A-A-G-A-m5U-G-G-C-A-m5U-m5U-m5U-C-m5U-A-G)

Efficacy
- Translation inhibitor

Diseases
- Duchenne muscular dystrophy (DMD variant amenable to exon 51 skipping)

Targets
- DMD* [HSA_VAR:1756v1] (pre-mRNA exon51)

Pathways of the targets
- Cytoskeleton in muscle cells (hsa04820)

Networks
- Cytoskeleton in muscle cells (nt06539)

Classification
- Anatomical Therapeutic Chemical (ATC) classification > M MUSCULO-SKELETAL SYSTEM > M09 OTHER DRUGS FOR DISORDERS OF THE MUSCULO-SKELETAL SYSTEM > M09A OTHER DRUGS FOR DISORDERS OF THE MUSCULO-SKELETAL SYSTEM > M09AX Other drugs for disorders of the musculo-skeletal system > M09AX06 Eteplirsen
- USP drug classification > Genetic, Enzyme, or Protein Disorder: Replacement, Modifiers, Treatment > Eteplirsen
- Target-based classification of drugs > Not elsewhere classified > Cellular process > Cytoskeleton > DMD* [HSA_VAR:1756v1]
- New drug approvals in the USA [br08319.html] > New molecular entities and new therapeutic biological products
- New drug approvals in the USA, Europe and Japan [br08328.html] > Approval dates by FDA, EMA and PMDA
- Pharmacogenomic biomarkers [br08341.html] > Germline mutations in genetic disorder treatments

Comment
- Treatment of Duchenne muscular dystrophy
- ATC code: M09AX06
- Product: D09900<US>

Cross-references
- CAS: 1173755-55-9
- PubChem: 124490612
